ARPC3 (actin related protein 2/3 complex, subunit 3, 21kDa)
Signalling relations curated in SPIKE. Organism: Homo sapiens.

Member of: ARP2/3 (complex)
Interacts with: ACTR3B (Y2H) [PMID 17145710, 17353931]; GRB2 (Y2H) [PMID 17145710]; LGALS4 (IP) [PMID 16169070]; PRMT1 (IP) [PMID 16169070, 16713569]; LTA4H (IP) [PMID 16169070]; CDKN2B (IP) [PMID 16169070]; THNSL2 (Y2H) [PMID 16169070]; WAS (Y2H) [PMID 17145710]; CETP (IP) [PMID 16169070]; BAG6 (IP) [PMID 16169070, 16713569]; OTUD5 (Y2H) [PMID 16169070]; ARAP1 (IP) [PMID 16169070]; ANGPTL4 (IP) [PMID 17353931]; EFTUD2 (IP) [PMID 16169070]